Polymethyl Methacrylate
Homo sapiens, Comparative Toxicogenomics Database, MeSH D019904

Polymethyl Methacrylate results in increased secretion of protein:
- IL2, IL23A, IL6 (PMID 34245821)

Polymethyl Methacrylate results in increased expression of mRNA:
- CASP9, TGFB1 (PMID 34245821)

Polymethyl Methacrylate results in increased expression of protein:
- IL6 (PMID 11403239)

Effects on cell and tissue processes:
- Polymethyl Methacrylate results in increased negative regulation of cell population proliferation, in Conjunctiva, Epithelial Cells, Cell Line (PMID 34245821)
- Polymethyl Methacrylate results in increased positive regulation of inflammatory response, in Conjunctiva, Epithelial Cells, Cell Line (PMID 34245821)
